Nrsn2 (MGI:MGI:2684969)
GO-CAM causal activity model. Organism: Mus musculus.

Annotated activities:
- Nrsn2 has no recorded molecular function [GO_REF:0000015]
Other statements:
- Nrsn2 (located in cytoplasmic vesicle (part of CNS neuron (sensu Vertebrata); part of amygdala)) [PMID 16527258]
- Nrsn2 (located in cytoplasmic vesicle (part of CNS neuron (sensu Vertebrata); part of cerebral cortex)) [PMID 16527258]
- Nrsn2 (located in cytoplasmic vesicle (part of CNS neuron (sensu Vertebrata); part of habenula)) [PMID 16527258]
- Nrsn2 (located in cytoplasmic vesicle (part of cerebellum Purkinje cell layer; part of CNS neuron (sensu Vertebrata))) [PMID 16527258]
- Nrsn2 (located in cytoplasmic vesicle (part of hippocampus; part of CNS neuron (sensu Vertebrata))) [PMID 16527258]
- Nrsn2 (located in neuronal cell body (part of CNS neuron (sensu Vertebrata); part of amygdala)) [PMID 16527258]
- Nrsn2 (located in neuronal cell body (part of CNS neuron (sensu Vertebrata); part of cerebellum Purkinje cell layer)) [PMID 16527258]
- Nrsn2 (located in neuronal cell body (part of cerebral cortex; part of CNS neuron (sensu Vertebrata))) [PMID 16527258]
- Nrsn2 (located in neuronal cell body (part of habenula; part of CNS neuron (sensu Vertebrata))) [PMID 16527258]
- Nrsn2 (located in neuronal cell body (part of hippocampus; part of CNS neuron (sensu Vertebrata))) [PMID 16527258]